mitochondrial tRNA modification (GO:0070900 ) (tryptophan)
Organism: Schizosaccharomyces pombe, Schizosaccharomyces pombe 972h-
Type: Gene Ontology causal activity model

Activities:
1. ATP:3'-cytidine-cytidine-tRNA adenylyltransferase activity, enabled by cca2 [biological aspect of ancestor, direct assay: GO_REF:0000033, PMID 30528393]
   occurs in: mitochondrial matrix [GO_REF:0000111]
   part of: mitochondrial tRNA 3'-end processing [GO_REF:0000033, PMID 30528393]
   is constitutively upstream of step 2 (msw1 tryptophan-tRNA ligase activity) [biological aspect of ancestor, direct assay: GO_REF:0000033, PMID 30528393]

2. tryptophan-tRNA ligase activity, enabled by msw1 [biological aspect of ancestor: GO_REF:0000033]
   input: L-tryptophan zwitterion (located in mitochondrial matrix) [GO_REF:0000033]; SPMITTRNATRP.01
   occurs in: mitochondrial matrix [GO_REF:0000033]
   part of: tRNA aminoacylation for mitochondrial protein translation [GO_REF:0000111]
   provides input for step 3 (tuf1 protein-macromolecule adaptor activity) [biological aspect of ancestor: GO_REF:0000033]

3. protein-macromolecule adaptor activity, enabled by tuf1
   input: alpha-aminoacyl-tRNA; mitochondrial small ribosomal subunit
   occurs in: mitochondrial matrix [GO_REF:0000024]
   part of: mitochondrial translational elongation [GO_REF:0000033, PMID 15695360]

Gene products: SPMITTRNATRP.01, cca2, msw1, tuf1